Organism: Bos taurus
Type: enzyme
General function: Involved in nucleic acid binding

## Associated metabolites
trans-Aconitic acid; Zinc

Protein: ZNF502 protein (gene ZNF502, UniProt A6QR50, BMDBP01802)